The ECS(SPSB3) complex mediates ubiquitination and degradation of GSK3B-phosphorylated SNAI1 (Human).
Organism: Homo sapiens
Type: Gene Ontology causal activity model
Gene products: CUL5, GSK3B, RNF7, SNAI1, SPSB3

Activities:
1. protein serine/threonine kinase activity, enabled by GSK3B [direct assay: PMID 15448698]
   input: SNAI1 [PMID 15448698]
   occurs in: nucleus [PMID 15448698]
   part of: negative regulation of epithelial to mesenchymal transition [PMID 15448698]
   provides input for step 3 (SPSB3 ubiquitin-like ligase-substrate adaptor activity) [direct assay: PMID 15448698]

2. ubiquitin ligase complex scaffold activity, enabled by CUL5 [direct assay: PMID 34518685]
   occurs in: nucleus [PMID 38418882]
   part of: proteasome-mediated ubiquitin-dependent protein catabolic process [PMID 38418882]
   directly positively regulates (+) step 3 (SPSB3 ubiquitin-like ligase-substrate adaptor activity) [author statement without traceable support: PMID 38418882]

3. ubiquitin-like ligase-substrate adaptor activity, enabled by SPSB3 [direct assay: PMID 29059170]
   input: SNAI1 [PMID 29059170]
   occurs in: nucleus [PMID 38418882]
   part of: proteasome-mediated ubiquitin-dependent protein catabolic process (part of negative regulation of epithelial to mesenchymal transition) [PMID 29059170]
   provides input for step 4 (RNF7 ubiquitin protein ligase activity) [direct assay: PMID 29059170]

4. ubiquitin protein ligase activity, enabled by RNF7 [direct assay: PMID 34518685]
   input: SNAI1 [PMID 29059170]
   occurs in: nucleus [PMID 16874460]
   part of: proteasome-mediated ubiquitin-dependent protein catabolic process [PMID 34518685]
   directly negatively regulates (-) step 5 (SNAI1 DNA-binding transcription repressor activity, RNA polymerase II-specific) [author statement without traceable support: PMID 38418882]

5. DNA-binding transcription repressor activity, RNA polymerase II-specific, enabled by SNAI1 [direct assay: PMID 11912130, PMID 20562920]
   occurs in: nucleus [PMID 15448698, PMID 19955572, PMID 23288509]
   part of: epithelial to mesenchymal transition [PMID 16096638]